Pathway figure: Synthesis of a block graft copolymer by ATRP and then ROMP (direct pathway downward), followed by acidolysis to release an amphiphilic graft block copolymer
Paper: Applications of Orthogonal, “Click” Chemistries in the Synthesis of Functional Soft Materials. Rhiannon K. Iha, et al. Chem Rev. ;109(11):5620-5686. PMC3165017, S17

Caption: Synthesis of a block graft copolymer by ATRP and then ROMP (direct pathway downward), followed by acidolysis to release an amphiphilic graft block copolymer. A similar product was afforded by acidolysis at the macromonomer stage followed by ROMP under emulsion polymerization conditions.
